# NADP-dependent malic enzyme (ME1, UniProt P48163)

Organism: Homo sapiens
Cofactors: Manganese
EC: 1.1.1.40
Copies in the complex: 4

## Reactions catalysed
L-Malic acid + NADP <=> Pyruvic acid + Carbon dioxide + NADPH + Hydrogen Ion
NADP + L-Malic acid => NADPH + Hydrogen + Carbon dioxide + Pyruvic acid
L-Malic acid + NADP => NADPH + Hydrogen Ion + Carbon dioxide + Pyruvic acid
2-Hydroxybutanedioate => Pyruvic acid

## Reactions it takes part in
 => Hydroxymethylglutaryl-CoA synthase, mitochondrial + NADP-dependent malic enzyme + Cholesterol 7-alpha-monooxygenase + 7-alpha-hydroxycholest-4-en-3-one 12-alpha-hydroxylase + Sterol 26-hydroxylase, mitochondrial + Lipoprotein lipase + Long-chain-fatty-acid--CoA ligase 1 + Peroxisomal bifunctional enzyme + Cytochrome P450 4A11 + Non-specific lipid-transfer protein + Peroxisomal acyl-coenzyme A oxidase 2 + Carnitine O-palmitoyltransferase 2, mitochondrial + Long-chain specific acyl-CoA dehydrogenase, mitochondrial + Medium-chain specific acyl-CoA dehydrogenase, mitochondrial